(S)-3,5-dihydroxyphenylglycine transaminase
Rhea reaction RHEA:38347

Enzyme classification: EC 2.6.1.103, (S)-3,5-dihydroxyphenylglycine transaminase
Equation: (S)-3,5-dihydroxyphenylglycine + 2-oxoglutarate = 2-(3,5-dihydroxyphenyl)-2-oxoacetate + L-glutamate
Left side:
- (S)-3,5-dihydroxyphenylglycine [(S)-3,5-dihydroxyphenylglycine zwitterion]: CHEBI:75204; formula C8H9NO4, charge 0; SMILES [NH3+][C@H](C(=O)[O-])c1cc(O)cc(O)c1
- 2-oxoglutarate [2-oxoglutarate(2−)]: CHEBI:16810; formula C5H4O5, charge -2; SMILES O=C([O-])CCC(=O)C(=O)[O-]
Right side:
- 2-(3,5-dihydroxyphenyl)-2-oxoacetate [3,5-dihydroxyphenylglyoxylate]: CHEBI:75210; formula C8H5O5, charge -1; SMILES O=C([O-])C(=O)c1cc(O)cc(O)c1
- L-glutamate [L-glutamate(1−)]: CHEBI:29985; formula C5H8NO4, charge -1; SMILES [NH3+][C@@H](CCC(=O)[O-])C(=O)[O-]
Reaction SMILES (left to right): [NH3+][C@H](C(=O)[O-])C1=CC(O)=CC(O)=C1.O=C([O-])CCC(=O)C(=O)[O-]>>O=C([O-])C(=O)C1=CC(O)=CC(O)=C1.[NH3+][C@@H](CCC(=O)[O-])C(=O)[O-]
Status: approved, chemically balanced.
Cross-references: KEGG R06634; MetaCyc RXN-14845
Comment: Published in: "Biosynthesis of the di-meta-hydroxyphenylglycine constituent of the vancomycin-group antibiotic chloroeremomycin." Sandercock, A.M., Charles, E.H., Scaife, W., Kirkpatrick, P.N., O'Brien, S.W., Papageorgiou, E.A., Spencer, J.B. and Williams, D.H. Chem. Comm. (2001) 1252-1253. DOI: https://doi.org/10.1039/B103668H

Enzymes curated in Swiss-Prot (1 proteins, 1 organisms):
- Amycolatopsis orientalis (Nocardia orientalis): hpgT, (S)-3,5-dihydroxyphenylglycine transaminase (O52815; experimental; PMID:11137816)

Literature: PMID:11137816
